MNXR187801: prenylcysteine oxidase

Reaction: H2O2 + L-cysteine + a polyprenal = O2 + an S-prenyl-L-cysteine + H2O
Not balanced or not checked.
Compounds:
- H2O2 (MNXM732620; chebi:16240), H2O2, charge 0, SMILES [H]OO[H]
- L-cysteine (MNXM738068; chebi:35235), C3H7NO2S, charge 0, SMILES [NH3+][C@@H](CS)C(=O)[O-]
- a polyprenal (MNXM743813; metacycM:CPD-20303), C5H7O*, charge 0, SMILES [*]C/C(C)=C/C=O
- O2 (MNXM735438; chebi:15379), O2, charge 0, SMILES O=O
- an S-prenyl-L-cysteine (MNXM743814; metacycM:CPD-20305), C8H14NO2S*, charge 0, SMILES [*]C/C(C)=C/CSC[C@H]([NH3+])C(=O)[O-]
- H2O (WATER; mnx:WATER), H2O, charge 0, SMILES [H]O[H]
EC numbers: 1.8.3.5 (prenylcysteine oxidase)

The same reaction in each source database:
- MetaCyc RXN-18932: an S-prenyl-L-cysteine + dioxygen + H2O => a polyprenal + hydrogen peroxide + L-cysteine
- ModelSEED rxn48079: H2O + O2 + CPD-20305 = H2O2 + L-Cysteine + CPD-20303
